Complex: Ank2-Kcnj11-Abcc8 complex
Species: Mus musculus
Database: CORUM
Synonyms: Ankyrin-B-Kir6.2-SUR1 complex
Functions: potassium ion transmembrane transport
Cell line: cardiomyocites
Purification: coimmunoprecipitation
Reference: PMID 20610380

Subunits (3):
- Kcnj11 (potassium inwardly rectifying channel, subfamily J, member 11): ATP-sensitive inward rectifier potassium channel 11
- Abcc8 (ATP-binding cassette, sub-family C member 8): Abcc8 protein
- Ank2 (ankyrin 2, brain): Ankyrin-2
